lhx9 (ZFIN:ZDB-GENE-050417-210)
Organism: Danio rerio
Type: Gene Ontology causal activity model

Annotated activities:
- lhx9 acts causally upstream of or within thalamus development [genetic interaction: PMID 22180728]
- lhx9 acts causally upstream of or within neuron fate specification [mutant phenotype: PMID 25725064]